NAD(+) biosynthesis in Herminiimonas arsenicoxydans

Class: Cofactor biosynthesis

Sub-pathway: nicotinate D-ribonucleotide from nicotinate
Step 1 of 1: Nicotinate phosphoribosyltransferase, gene pncB (HEAR0018), UniProt A4G168, EC 6.3.4.21
  5-phospho-alpha-D-ribose 1-diphosphate + nicotinate + ATP + H2O = nicotinate beta-D-ribonucleotide + ADP + phosphate + diphosphate [RHEA:36163]
  Evidence for the pathway: by sequence model

Sub-pathway: deamido-NAD(+) from nicotinate D-ribonucleotide
Step 1 of 1: Probable nicotinate-nucleotide adenylyltransferase, gene nadD (HEAR0555), UniProt A4G2M4, EC 2.7.7.18
  nicotinate beta-D-ribonucleotide + ATP + H(+) = deamido-NAD(+) + diphosphate [RHEA:22860]
  Function: Catalyzes the reversible adenylation of nicotinate mononucleotide (NaMN) to nicotinic acid adenine dinucleotide (NaAD).
  Evidence for the pathway: by sequence model

Sub-pathway: quinolinate from iminoaspartate
Step 1 of 1: Quinolinate synthase, gene nadA (HEAR1089), UniProt A4G431, EC 2.5.1.72
  iminosuccinate + dihydroxyacetone phosphate => quinolinate + phosphate + 2 H2O + H(+) [RHEA:25888]
  Cofactors: [4Fe-4S] cluster
  Location: Cytoplasm
  Function: Catalyzes the condensation of iminoaspartate with dihydroxyacetone phosphate to form quinolinate.
  Evidence for the pathway: by sequence model
